2 reactions in ModelSEED biochemistry, ordered through shared intermediates.

1. Chlorobactene => beta-Isorenieratene
  unnamed reaction, rxn46502; EC 5.5.1.M8
2. beta-Isorenieratene + 2 Acceptor <=> Isorenieratene + 2 Donor-H2
  unnamed reaction, rxn42220; EC 1.3.99.39

The MetaCyc pathway above is isorenieratene biosynthesis II (Chlorobiaceae).
Classes: Isorenieratene Biosynthesis; C40 Carotenoid Biosynthesis; Tetraterpenoid Biosynthesis; Carotenoid Biosynthesis; Terpenoid Biosynthesis; Secondary Metabolite Biosynthesis